Regulated entity: HLA-DQA1
Type: protein
Organism: Homo sapiens
Identifier: P01909
Protein name: HLA class II histocompatibility antigen, DQ alpha 1 chain

Curated causal relations that act on it:
RFX complex (complex: RFXAP, RFXANK, RFX5) increases the expression of HLA-DQA1 by transcriptional regulation (indirect).
  Evidence (PMID 11258423; in vitro): The RFX complex is comprised of three proteins – RFX5, RFXB, and RFXAP – all of which are required for expression of MHCII genes In our current studies, we have utilized electrophoretic mobility shift assays to characterize the DNA binding of the RFX5(1–330)2•RFXAP•RFXB complex to the proximal regulatory region from the HLA-DRα gene to gain insight into the DNA binding properties of the RFX complex

MARCHF9 (E3 ubiquitin-protein ligase MARCHF9) destabilizes HLA-DQA1 by ubiquitination.
  Evidence (PMID 19457934; Homo sapiens, B-lymphocyte cell line): MARCH9, a member of the RING-CH family of transmembrane E3 ubiquitin ligases, down-regulates CD4, major histocompatibility complex-I (MHC), and ICAM-1 in lymphoid cells. To identify novel MARCH9 substrates, we used high throughput flow cytometry and quantitative mass spectrometry by stable isotope labeling by amino acids in cell culture (SILAC) to determine the differential expression of plasma membrane proteins in a MARCH9-expressing B cell line. This combined approach identified 13 potential new MARCH9 targets.